2 reactions in ModelSEED biochemistry, ordered through shared intermediates.

1. Formate + Oxidized-hydrogenase-3 <=> CO2 + 6 H+ + Reduced-hydrogenase-3
  RXN-12274.c, rxn22734; EC 1.1.7.-
2. 7 H+ + Reduced-hydrogenase-3 <=> H2 + Oxidized-hydrogenase-3
  hydrogenase, rxn22735

These steps belong to the MetaCyc pathway hydrogen production V.
Classes: Hydrogen Production; Generation of Precursor Metabolite and Energy